alpha,beta-methyleneadenosine 5'-diphosphate
Mus musculus, Comparative Toxicogenomics Database, MeSH C523965

Interactions in context:
- [alpha,beta-methyleneadenosine 5'-diphosphate results in decreased activity of NT5E protein] inhibits the reaction [Oxygen deficiency results in increased abundance of Adenosine] (PMID 23437309)

Effects on cell and tissue processes:
- alpha,beta-methyleneadenosine 5'-diphosphate inhibits the reaction [nimesulide results in increased 5'-nucleotidase activity], in Monocytes, Cell Line (PMID 27188793)
- alpha,beta-methyleneadenosine 5'-diphosphate inhibits the reaction [nimesulide inhibits the reaction [[lipopolysaccharide, Escherichia coli O111 B4 results in increased macrophage activation] which results in increased abundance of Nitrites]], in Monocytes, Cell Line (PMID 27188793)
- alpha,beta-methyleneadenosine 5'-diphosphate inhibits the reaction [nimesulide inhibits the reaction [lipopolysaccharide, Escherichia coli O111 B4 results in increased prostaglandin biosynthetic process]], in Monocytes, Cell Line (PMID 27188793)
